Rnf25 (MGI:MGI:1890215)
GO-CAM causal activity model. Organism: Mus musculus.

Annotated activities:
- Rnf25 has ubiquitin protein ligase activity; input Nkd2 [direct assay: PMID 18757723]